SKO1 regulon
Saccharomyces cerevisiae S288C, Gene Ontology annotations (SGD)

Regulator gene: S000005111, Sko1p

Repressed targets (1):
- ENA1 (S000002447), Na(+)/Li(+)-exporting P-type ATPase ENA1: target of negative regulation of transcription by RNA polymerase II, genetic interaction, PMID 9858577; target of negative regulation of transcription by RNA polymerase II, mutant phenotype, PMID 9858577
